Pathway figure: Scheme of the rational construction of mycobacterial strains producing steroidal intermediates from natural sterols by metabolic engineering approaches
Paper: New Insights on Steroid Biotechnology. Lorena Fernández-Cabezón, et al. Front Microbiol. 2018;9:958. PMC5962712, F3

Caption: Scheme of the rational construction of mycobacterial strains producing steroidal intermediates from natural sterols by metabolic engineering approaches. Based on the knowledge of the catabolic pathway of sterols in actinobacteria, the redirection of metabolic flux toward the accumulation/synthesis of C-19 (red) or C-22 (gray) steroidal intermediates can be addressed via single/multiple gene deletions. The metabolic flux can be also redirected to the synthesis of new steroidal compounds by incorporating heterologous enzymatic activities (pink) (e.g., 17β-hydroxysteroid dehydrogenase, 17β-HSD). kstD, 3-ketosteroid-Δ1-dehydrogenase; ksh, 3-ketosteroid-9α-hydroxylase; hsd4A, hydroxysteroid dehydrogenase. Abbreviations of metabolites: ADD, 1,4-androstadiene-3,17-dione; AD, 4-androstene-3,17-dione; 9OH-AD, 9α-hydroxy-4-androstene-3,17-dione; TS, 17β-hydroxy-4-androstene-3,17-dione; testosterone; 1,4-HBC, 22-hydroxy-23,24-bisnorchol-1,4-diene-3-one; 4-HBC, 22-hydroxy-23,24-bisnorchol-4-ene-3-one; 9OH-4-HBC, 9,22-dihydroxy- 23,24-bisnorchol-4-en-3-one.
